Plata2010_P_falciparum_iTH366 (BioModels MODEL1007060000): Others BiosynthesisCytochrome
Organism: Plasmodium falciparum
1 reaction and 3 genes.

1. ferredoxin-NADP+_reductase, EC 1.18.1.2
   flavodoxin oxidized + H_H + Nicotinamide adenine dinucleotide phosphate reduced → flavodoxin reduced + NADP+  (apicoplast)
   Genes: (PF07_0085) or (PF11_0407) or (PFF1115w)

Genes: PF07_0085, PF11_0407, PFF1115w